MNXR180701: alpha-Linolenic acid:CoA ligase (AMP-forming)

Reaction: (9Z,12Z,15Z)-octadecatrienoyl-CoA + diphosphate + AMP = ATP + alpha-Linolenic acid, C18:3, n-3 + CoA
Not balanced or not checked.
Compounds:
- (9Z,12Z,15Z)-octadecatrienoyl-CoA (MNXM1104785; chebi:74034), C39H60N7O17P3S, charge -4, SMILES CC/C=C\C/C=C\C/C=C\CCCCCCCC(=O)SCCNC(=O)CCNC(=O)[C@H](O)C(C)(C)COP(=O)([O-])OP(=O)([O-])OC[C@H]1O[C@@H](N2C=NC3=C2N=CN=C3N)[C@H](O)[C@@H]1OP(=O)([O-])[O-]
- diphosphate (MNXM11; chebi:33019), HO7P2, charge -3, SMILES [H]OP(=O)([O-])OP(=O)([O-])[O-]
- AMP (MNXM728294; chebi:456215), C10H12N5O7P, charge -2, SMILES NC1=NC=NC2=C1N=CN2[C@@H]1O[C@H](COP(=O)([O-])[O-])[C@@H](O)[C@H]1O
- ATP (MNXM3; chebi:30616), C10H12N5O13P3, charge -4, SMILES NC1=NC=NC2=C1N=CN2[C@@H]1O[C@H](COP(=O)([O-])OP(=O)([O-])OP(=O)([O-])[O-])[C@@H](O)[C@H]1O
- alpha-Linolenic acid, C18:3, n-3 (MNXM491356; seedM:cpd30350)
- CoA (MNXM727276; chebi:57287), C21H32N7O16P3S, charge -4, SMILES CC(C)(COP(=O)([O-])OP(=O)([O-])OC[C@H]1O[C@@H](N2C=NC3=C2N=CN=C3N)[C@H](O)[C@@H]1OP(=O)([O-])[O-])[C@@H](O)C(=O)NCCC(=O)NCCS

The same reaction in each source database:
- ModelSEED rxn34754 (alpha-Linolenic acid:CoA ligase (AMP-forming); R_LNLNCACOAL): ATP + CoA + alpha-Linolenic acid, C18:3, n-3 = PPi + AMP + alpha-Linolenoyl-CoA
